Organism: Clavibacter michiganensis subsp. michiganensis (strain NCPPB 382)

Sub-pathway: UMP from uracil
Step 1 of 1: Uracil phosphoribosyltransferase, gene upp (CMM_0538), UniProt A5CNC6, EC 2.4.2.9
  UMP + diphosphate = 5-phospho-alpha-D-ribose 1-diphosphate + uracil [RHEA:13017]
  Cofactors: Mg(2+)
  Regulation: Allosterically activated by GTP.
  Evidence for the pathway: by sequence model

Pathway: UMP biosynthesis via salvage pathway (pyrimidine metabolism) in Clavibacter michiganensis subsp. michiganensis (strain NCPPB 382).
